Reaction: Diacylglycerol(plasmodium,C18:1,C16:0) [side 1] = Diacylglycerol(plasmodium,C18:1,C16:0) [side 2]
Mass and charge balanced. Transport between compartments.
Compounds:
- Diacylglycerol(plasmodium,C18:1,C16:0) (MNXM1092773; biggM:dag_pf_18_1_16_0)

The same reaction in each source database:
- BiGG: Diacylglycerol(plasmodium,C18:1,C16:0) [Golgi] = Diacylglycerol(plasmodium,C18:1,C16:0) [cytosol]

Names: Dagpf181160tg

Source identifiers: BiGG dag_pf_18_1_16_0tg
MetaNetX MNXR163311
